# 4-hydroxy-3-prenylmandelate:oxygen oxidoreductase (4-hydroxy-3-prenylbenzoate forming)
KEGG reaction R06759

## Equation
3-Dimethylallyl-4-hydroxymandelic acid + Oxygen <=> 3-Dimethylallyl-4-hydroxybenzoate + CO2 + H2O

## Compounds
H2O (C00001, H2O)
Oxygen (C00007, O2)
CO2 (C00011, CO2)
3-Dimethylallyl-4-hydroxymandelic acid (C12457, C13H16O4)
3-Dimethylallyl-4-hydroxybenzoate (C12458, C12H14O3)

## Substrate-product pairs
3-Dimethylallyl-4-hydroxymandelic acid / 3-Dimethylallyl-4-hydroxybenzoate (RC01679)

## Pathways
Novobiocin biosynthesis (map00401)
Biosynthesis of secondary metabolites (map01110)

## Enzymes
4-hydroxy-3-prenylbenzoate synthase (EC 1.13.12.23)

## Orthologs
4-hydroxy-3-prenylphenylpyruvate oxygenase / 4-hydroxy-3-prenylbenzoate synthase (novR, cloR, K12708)

## Cross-references
RHEA: 52915
